EC 1.8.5.4: bacterial sulfide:quinone reductase

Reaction catalysed:
- n a quinone + n hydrogen sulfide + n H(+) = polysulfur(n-2) + n a quinol
Other names: sulfide:quinone reductase
Comments:
- Ubiquinone, plastoquinone or menaquinone can act as acceptor in different species.
- This enzyme catalyzes the formation of sulfur globules.
- It repeats the catalytic cycle without releasing the product, producing a polysulfide of up to 10 sulfur atoms.
- The reaction stops when the maximum length of the polysulfide that can be accommodated in the sulfide oxidation pocket is achieved.
- The enzyme also plays an important role in anoxygenic bacterial photosynthesis. cf. EC 1.8.5.8.
Class: Oxidoreductases (EC 1.-.-.-) > Acting on a sulfur group of donors (EC 1.8.-.-) > With a quinone or similar compound as acceptor (EC 1.8.5.-)
Rhea reactions: n a quinone + n hydrogen sulfide + n H(+) = polysulfur(n-2) + n a quinol (RHEA:30239)
Cofactors recorded on its proteins: FAD (3)

Swiss-Prot proteins (3 in 3 organisms):
- Acidianus ambivalens (Desulfurolobus ambivalens): sqr (Q7ZAG8)
- Acidithiobacillus ferrooxidans (strain ATCC 23270 / DSM 14882 / CIP 104768 / NCIMB 8455) (Ferrobacillus ferrooxidans (strain ATCC 23270)): AFE_1792 (B7JBP8)
- Aquifex aeolicus (strain VF5): sqr (O67931)
